MetaCyc pathway: oxalate degradation IV

1 reaction in ModelSEED biochemistry, ordered through shared intermediates.

1. rxn00204 | oxalate:oxygen oxidoreductase | O2 + 2 H+ + Oxalate => 2 CO2 + H2O2 | EC 1.2.3.4; dG'0 -40.5 +/- 1.0 kcal/mol (Group contribution)

Classes: Oxalate Degradation; Carboxylate Degradation; Degradation/Utilization/Assimilation